Pathway: molybdopterin biosynthesis
Organism: Salmonella dublin (strain CT_02021853)

Class: Cofactor biosynthesis

Member: GTP 3',8-cyclase, gene moaA (SeD_A0896), UniProt B5FP68, EC 4.1.99.22
  GTP + AH2 + S-adenosyl-L-methionine = (8S)-3',8-cyclo-7,8-dihydroguanosine 5'-triphosphate + 5'-deoxyadenosine + L-methionine + A + H(+) [RHEA:49576]
  Cofactors: [4Fe-4S] cluster
  Function: Catalyzes the cyclization of GTP to (8S)-3',8-cyclo-7,8-dihydroguanosine 5'-triphosphate.
  Evidence for the pathway: by sequence model
Member: Cyclic pyranopterin monophosphate synthase, gene moaC (SeD_A0898), UniProt B5FP70, EC 4.6.1.17
  (8S)-3',8-cyclo-7,8-dihydroguanosine 5'-triphosphate = cyclic pyranopterin phosphate + diphosphate [RHEA:49580]
  Function: Catalyzes the conversion of (8S)-3',8-cyclo-7,8-dihydroguanosine 5'-triphosphate to cyclic pyranopterin monophosphate (cPMP).
  Evidence for the pathway: by sequence model
